Prediction of risk scores for colorectal cancer patients from the concentration of proteins involved in mitochondrial apoptotic pathway
Prediction of risk scores for colorectal cancer patients from the concentration of proteins involved in mitochondrial apoptotic pathway. Anjali Lathwal, et al. PLoS One. 2019;14(9):e0217527. PMC6733437, F1

Bax/Bak proteins are activated by the action of BH3 only proteins Bid/Bim. Activated Bax/Bak oligomerize to form pores on mitochondrial outer membrane (MOM) as a result of which apoptotic factors such as cyto-c are released, a process known as mitochondrial outer membrane permeabilization (MOMP), and lead the cell towards death. Anti-apoptotic proteins such as Bcl2, BclXL and Mcl1 bind with both BH3 only proteins as well as pro-apoptotic Bax/Bak to inhibit their function.

Candidate Homo sapiens genes, from OCR of the figure and alias matching: BID, BAX, MEI1, BAS, BOK
